Dihydrotestosterone
Anolis carolinensis, Comparative Toxicogenomics Database, MeSH D013196

Dihydrotestosterone binds to protein:
- ESR1 (PMID 11162928)
